Curated chemical-gene interactions, Comparative Toxicogenomics Database
Organism: Bombyx mori

Effects on cell and tissue processes:
- the compound results in increased response to odorant, in Arthropod Antennae (PMID 10667991)

Compound: methyl benzoate (MeSH C044605)
